Organism: Homo sapiens

Complexes listed under this subunit:
1. [this subunit] x2 [PDB; PDB:5a6c]

Subunit: AFDN